Pathway figure: PARP Enzyme Family and the Hallmarks of Cancer Part 1. Cell Intrinsic Hallmarks
Paper: The PARP Enzyme Family and the Hallmarks of Cancer Part 1. Cell Intrinsic Hallmarks. Máté A. Demény, et al. Cancers (Basel). 2021 May;13(9):2042. PMC8122967, F1
Automatic matches of the figure's words to Homo sapiens gene names (unchecked): GRB2, PARP16, PDGFRA, PDK1, SIRT1, WEE1, PTEN, RNF146, AR, MAFG, TRADD, VEGFC, CCND1, TRAF2, TXNRD1, GPX2, BIRC2, BIRC3, XIAP, BCL2, BCL2L1, RBL2, BID, FADD, ELK1, PARG, MAP2K6, MAPK3, APAF1, MIF

Caption: The connection between PARPs, prosurvival signaling, and cell death resistance. PARP1 and 2 are important cell death resistance and prosurvival factors because of their dominant role in multiple DNA repair pathways, fork reactivation, and the execution of mitosis. PARPis target these functions. Interactions between the PARP family and cell survival regulation, however, extends beyond the modulation of specific gene transcription and signaling events by PARP proteins. PARP-1 is involved in the upregulation of PDGFRα, contributing to autocrine/paracrine survival growth factor signaling in neuroblastomas. PARP-2 is a coactivator of nuclear hormone receptors and contributes to the growth of hormone-dependent prostate and breast carcinomas. The PARPs regulate several MAPK pathways as well. The interaction of PARP-1 with ERK facilitates the phosphorylation of ELK and other ERK-dependent stimulatory chromatin alterations on the promoters of cell-survival inducing genes. PARP-14 is an effector of JNK1/2-dependent prosurvival signaling in various cancers. PARP-1 is a negative regulator of the prosurvival RTK-PI3K-Akt pathway; the consumption of available cytoplasmic NAD+ by PARP-1 prevents the deacetylation of Akt by SIRT1, which may be important for the tissue-saving effect of PARPis after ischemic damage. TNKS1/2, however, support Akt signaling by PARylating and promoting the degradation of PTEN. The interconnection of the PI3K-Akt pathway with the NRF2 and HIF pathways makes the outcome of PARP activation/inhibition controversial and potentially cell-type specific. During substantial genotoxic stress, PAR chains produced by PARP-1 and 2 at DNA damage sites and released by PARG translocate into the mitochondria and induce parthanatos, a programmed necrosis. One of the primary mediators of parthanatos is AIF, a liberated mitochondrial factor that induces the macrophage migration inhibitory factor (MIF) to cleave the nuclear DNA into 20–50 kb fragments. A distinct cytoplasmic subset of PARP-1 is recruited into the DISC and is involved in interference with the extrinsic apoptosis pathway and in the sustained activation of Src survival signaling. The role of the rest of the PARPs in cell death signaling is also multimodal. PARP-13 facilitates the degradation of the mRNA of the decoy receptor, TRAILR4, restoring TRAIL sensitivity and facilitating apoptosis. PARP16, an ER-localized transmembrane protein, PARylates PERK and IRE-1α and facilitates their role in the ER-stress response, which can be adaptive or lead to apoptosis. Similarly, the outcome of p53 activation can range from cell survival to programmed cell death; consequently, the net result of p53–PARP1 interaction is expected to be cell-type and context-dependent. PARP1 recruits p300 to a set of E2F-dependent promoters, which results in the expression of proliferation-enhancing target genes. Retinoblastoma-like protein 2 (RBL2) counteracts the opening of the chromatin at these promoters. The retinoblastoma protein inhibits the expression of PARP1.
